UDP-D-apiose biosynthesis

Organism: Oryza sativa
Source: Plant Reactome R-OSA-5654894; GO: UDP-D-apiose biosynthetic process (GO:0033352)

D-apiose is a plant cell wall monosaccharide with a branched carbon skeleton which functions in cross linking rhamnogalactone II pectin fraction of primary cell walls. Cross linking occurs though formation of cyclic diesters involving the furanose ring of D-apiose and the micronutrient borate
PMID: 16549428, 25035400

Parent pathway: Carbohydrate metabolism

Steps:

Reaction 1: UDP-?-D-glucuronate [cytosol]->UDP-alpha-D-apiose [cytosol]
Reaction: UDP-?-D-glucuronate + H+ -> UDP-alpha-D-apiose + CO2
Compartment: cytosol
Enzyme or catalyst: UDP-D-apiose/UDP-D-xylose synthase (LOC_Os01g73790) (Os01g0969100), catalytic activity
UDP-D-apiose/xylose synthase converts UDP-D-glucuronate to UDP-D-apiose
Where:
  UDP-?-D-glucuronate = UDP-alpha-D-glucuronate(3-)

Genes (1): Os01g0969100